Transport, extracellular in Homo sapiens (part 2 of 15)
Subsystem of Swainston2016 - Reconstruction of human metabolic network (Recon 2.2) (BioModels MODEL1603150001), a genome-scale metabolic model of Homo sapiens. It holds 1472 reactions and 242 genes.

81. Resistance-Nodulation-Cell Division (RND) TCDB:2.A.60.1.5
   hydrogencarbonate [cytoplasm] + S-(2,4-dinitrophenyl)glutathione [cytoplasm] + thromboxane B2 [extracellular space] <-> hydrogencarbonate [extracellular space] + S-(2,4-dinitrophenyl)glutathione [extracellular space] + thromboxane B2 [cytoplasm]
   Genes: SLCO1B1 [HGNC:10959]
   Evidence: PMID 11076396, 14579113

82. Resistance-Nodulation-Cell Division (RND) TCDB:2.A.60.1.5
   hydrogencarbonate [cytoplasm] + glutathionate(1-) [cytoplasm] + thromboxane B2 [extracellular space] <-> hydrogencarbonate [extracellular space] + glutathionate(1-) [extracellular space] + thromboxane B2 [cytoplasm]
   Genes: SLCO1B1 [HGNC:10959]
   Evidence: PMID 11076394, 11076396, 14579113

83. Resistance-Nodulation-Cell Division (RND) TCDB:2.A.60.1.5
   hydrogencarbonate [cytoplasm] + glutathionyl-leuc4 [cytoplasm] + thromboxane B2 [extracellular space] <-> hydrogencarbonate [extracellular space] + glutathionyl-leuc4 [extracellular space] + thromboxane B2 [cytoplasm]
   Genes: SLCO1B1 [HGNC:10959]
   Evidence: PMID 11076396, 14579113

84. Resistance-Nodulation-Cell Division (RND) TCDB:2.A.60.1.5
   hydrogencarbonate [cytoplasm] + S-glutathionyl-ethacrynic-acid [cytoplasm] + thromboxane B2 [extracellular space] <-> hydrogencarbonate [extracellular space] + S-glutathionyl-ethacrynic-acid [extracellular space] + thromboxane B2 [cytoplasm]
   Genes: SLCO1B1 [HGNC:10959]
   Evidence: PMID 11076396, 14579113

85. Organic anion transporter 5 Utilized transport
   thromboxane B2 [extracellular space] <-> thromboxane B2 [cytoplasm]
   Genes: SLC22A10 [HGNC:18057]
   Evidence: PMID 11023036, 12739169, 12856180, 12883891, 1554704, 18021224, 4553030, 793184, 8725559, 8781017

86. Resistance-Nodulation-Cell Division (RND) TCDB:2.A.60.1.14
   hydrogencarbonate [cytoplasm] + prostaglandin E2(1-) [extracellular space] + S-glutathionyl-ethacrynic-acid [cytoplasm] <-> hydrogencarbonate [extracellular space] + prostaglandin E2(1-) [cytoplasm] + S-glutathionyl-ethacrynic-acid [extracellular space]
   Genes: SLCO1A2 [HGNC:10956]
   Evidence: PMID 11076396, 14579113

87. Resistance-Nodulation-Cell Division (RND) TCDB:2.A.60.1.5
   hydrogencarbonate [cytoplasm] + arachidonate [extracellular space] + S-glutathionyl-ethacrynic-acid [cytoplasm] <-> hydrogencarbonate [extracellular space] + arachidonate [cytoplasm] + S-glutathionyl-ethacrynic-acid [extracellular space]
   Genes: SLCO1B1 [HGNC:10959]
   Evidence: PMID 11076396, 14579113

88. Resistance-Nodulation-Cell Division (RND) TCDB:2.A.60.1.5
   hydrogencarbonate [cytoplasm] + leukotriene C4(2-) [extracellular space] + S-glutathionyl-ethacrynic-acid [cytoplasm] <-> hydrogencarbonate [extracellular space] + leukotriene C4(2-) [cytoplasm] + S-glutathionyl-ethacrynic-acid [extracellular space]
   Genes: SLCO1B1 [HGNC:10959]
   Evidence: PMID 11076396, 14579113

89. Resistance-Nodulation-Cell Division (RND) TCDB:2.A.60.1.5
   hydrogencarbonate [cytoplasm] + estrone 3-sulfate(1-) [extracellular space] + S-glutathionyl-ethacrynic-acid [cytoplasm] <-> hydrogencarbonate [extracellular space] + estrone 3-sulfate(1-) [cytoplasm] + S-glutathionyl-ethacrynic-acid [extracellular space]
   Genes: SLCO1B1 [HGNC:10959]
   Evidence: PMID 11076396, 14579113

90. Resistance-Nodulation-Cell Division (RND) TCDB:2.A.60.1.5
   hydrogencarbonate [cytoplasm] + dehydroepiandrosterone sulfate(1-) [extracellular space] + S-glutathionyl-ethacrynic-acid [cytoplasm] <-> hydrogencarbonate [extracellular space] + dehydroepiandrosterone sulfate(1-) [cytoplasm] + S-glutathionyl-ethacrynic-acid [extracellular space]
   Genes: SLCO1B1 [HGNC:10959]
   Evidence: PMID 11076396, 14579113

91. Resistance-Nodulation-Cell Division (RND) TCDB:2.A.60.1.5
   hydrogencarbonate [cytoplasm] + bis(beta-glucosyluronate)bilirubin [extracellular space] + S-glutathionyl-ethacrynic-acid [cytoplasm] <-> hydrogencarbonate [extracellular space] + bis(beta-glucosyluronate)bilirubin [cytoplasm] + S-glutathionyl-ethacrynic-acid [extracellular space]
   Genes: SLCO1B1 [HGNC:10959]
   Evidence: PMID 11076396, 14579113

92. Resistance-Nodulation-Cell Division (RND) TCDB:2.A.60.1.5
   hydrogencarbonate [cytoplasm] + leukotriene D4 [extracellular space] + S-glutathionyl-ethacrynic-acid [cytoplasm] <-> hydrogencarbonate [extracellular space] + leukotriene D4 [cytoplasm] + S-glutathionyl-ethacrynic-acid [extracellular space]
   Genes: SLCO1B1 [HGNC:10959]
   Evidence: PMID 11076396, 14579113

93. Resistance-Nodulation-Cell Division (RND) TCDB:2.A.60.1.5
   hydrogencarbonate [cytoplasm] + S-glutathionyl-ethacrynic-acid [cytoplasm] + 20-HETE(1-) [extracellular space] <-> hydrogencarbonate [extracellular space] + S-glutathionyl-ethacrynic-acid [extracellular space] + 20-HETE(1-) [cytoplasm]
   Genes: SLCO1B1 [HGNC:10959]
   Evidence: PMID 11076396, 14579113

94. Resistance-Nodulation-Cell Division (RND) TCDB:2.A.60.1.5
   hydrogencarbonate [cytoplasm] + leukotriene A4(1-) [extracellular space] + S-glutathionyl-ethacrynic-acid [cytoplasm] <-> hydrogencarbonate [extracellular space] + leukotriene A4(1-) [cytoplasm] + S-glutathionyl-ethacrynic-acid [extracellular space]
   Genes: SLCO1B1 [HGNC:10959]
   Evidence: PMID 11076396, 14579113

95. Resistance-Nodulation-Cell Division (RND) TCDB:2.A.60.1.5
   hydrogencarbonate [cytoplasm] + leukotriene B4(1-) [extracellular space] + S-glutathionyl-ethacrynic-acid [cytoplasm] <-> hydrogencarbonate [extracellular space] + leukotriene B4(1-) [cytoplasm] + S-glutathionyl-ethacrynic-acid [extracellular space]
   Genes: SLCO1B1 [HGNC:10959]
   Evidence: PMID 11076396, 14579113

96. Resistance-Nodulation-Cell Division (RND) TCDB:2.A.60.1.5
   hydrogencarbonate [cytoplasm] + leukotriene E4(1-) [extracellular space] + S-glutathionyl-ethacrynic-acid [cytoplasm] <-> hydrogencarbonate [extracellular space] + leukotriene E4(1-) [cytoplasm] + S-glutathionyl-ethacrynic-acid [extracellular space]
   Genes: SLCO1B1 [HGNC:10959]
   Evidence: PMID 11076396, 14579113

97. Resistance-Nodulation-Cell Division (RND) TCDB:2.A.60.1.5
   hydrogencarbonate [cytoplasm] + leukotriene F4 [extracellular space] + S-glutathionyl-ethacrynic-acid [cytoplasm] <-> hydrogencarbonate [extracellular space] + leukotriene F4 [cytoplasm] + S-glutathionyl-ethacrynic-acid [extracellular space]
   Genes: SLCO1B1 [HGNC:10959]
   Evidence: PMID 11076396, 14579113

98. Resistance-Nodulation-Cell Division (RND) TCDB:2.A.60.1.5
   hydrogencarbonate [cytoplasm] + mono(glucosyluronic acid)bilirubin(2-) [extracellular space] + S-glutathionyl-ethacrynic-acid [cytoplasm] <-> hydrogencarbonate [extracellular space] + mono(glucosyluronic acid)bilirubin(2-) [cytoplasm] + S-glutathionyl-ethacrynic-acid [extracellular space]
   Genes: SLCO1B1 [HGNC:10959]
   Evidence: PMID 11076396, 14579113

99. Resistance-Nodulation-Cell Division (RND) TCDB:2.A.60.1.5
   hydrogencarbonate [cytoplasm] + S-glutathionyl-ethacrynic-acid [cytoplasm] + prostaglandin A1(1-) [extracellular space] <-> hydrogencarbonate [extracellular space] + S-glutathionyl-ethacrynic-acid [extracellular space] + prostaglandin A1(1-) [cytoplasm]
   Genes: SLCO1B1 [HGNC:10959]
   Evidence: PMID 11076396, 14579113

100. Resistance-Nodulation-Cell Division (RND) TCDB:2.A.60.1.5
   hydrogencarbonate [cytoplasm] + S-glutathionyl-ethacrynic-acid [cytoplasm] + prostaglandin A2 [extracellular space] <-> hydrogencarbonate [extracellular space] + S-glutathionyl-ethacrynic-acid [extracellular space] + prostaglandin A2 [cytoplasm]
   Genes: SLCO1B1 [HGNC:10959]
   Evidence: PMID 11076396, 14579113

101. Resistance-Nodulation-Cell Division (RND) TCDB:2.A.60.1.5
   hydrogencarbonate [cytoplasm] + S-glutathionyl-ethacrynic-acid [cytoplasm] + prostaglandin B1 [extracellular space] <-> hydrogencarbonate [extracellular space] + S-glutathionyl-ethacrynic-acid [extracellular space] + prostaglandin B1 [cytoplasm]
   Genes: SLCO1B1 [HGNC:10959]
   Evidence: PMID 11076396, 14579113

102. Resistance-Nodulation-Cell Division (RND) TCDB:2.A.60.1.5
   hydrogencarbonate [cytoplasm] + S-glutathionyl-ethacrynic-acid [cytoplasm] + prostaglandin B2 [extracellular space] <-> hydrogencarbonate [extracellular space] + S-glutathionyl-ethacrynic-acid [extracellular space] + prostaglandin B2 [cytoplasm]
   Genes: SLCO1B1 [HGNC:10959]
   Evidence: PMID 11076396, 14579113

103. Resistance-Nodulation-Cell Division (RND) TCDB:2.A.60.1.5
   hydrogencarbonate [cytoplasm] + S-glutathionyl-ethacrynic-acid [cytoplasm] + prostaglandin C1(1-) [extracellular space] <-> hydrogencarbonate [extracellular space] + S-glutathionyl-ethacrynic-acid [extracellular space] + prostaglandin C1(1-) [cytoplasm]
   Genes: SLCO1B1 [HGNC:10959]
   Evidence: PMID 11076396, 14579113

104. Resistance-Nodulation-Cell Division (RND) TCDB:2.A.60.1.5
   hydrogencarbonate [cytoplasm] + S-glutathionyl-ethacrynic-acid [cytoplasm] + prostaglandin C2 [extracellular space] <-> hydrogencarbonate [extracellular space] + S-glutathionyl-ethacrynic-acid [extracellular space] + prostaglandin C2 [cytoplasm]
   Genes: SLCO1B1 [HGNC:10959]
   Evidence: PMID 11076396, 14579113

105. Resistance-Nodulation-Cell Division (RND) TCDB:2.A.60.1.5
   hydrogencarbonate [cytoplasm] + S-glutathionyl-ethacrynic-acid [cytoplasm] + prostaglandin D1 [extracellular space] <-> hydrogencarbonate [extracellular space] + S-glutathionyl-ethacrynic-acid [extracellular space] + prostaglandin D1 [cytoplasm]
   Genes: SLCO1B1 [HGNC:10959]
   Evidence: PMID 11076396, 14579113

106. Resistance-Nodulation-Cell Division (RND) TCDB:2.A.60.1.5
   hydrogencarbonate [cytoplasm] + prostaglandin D2(1-) [extracellular space] + S-glutathionyl-ethacrynic-acid [cytoplasm] <-> hydrogencarbonate [extracellular space] + prostaglandin D2(1-) [cytoplasm] + S-glutathionyl-ethacrynic-acid [extracellular space]
   Genes: SLCO1B1 [HGNC:10959]
   Evidence: PMID 11076396, 14579113

107. Resistance-Nodulation-Cell Division (RND) TCDB:2.A.60.1.5
   hydrogencarbonate [cytoplasm] + S-glutathionyl-ethacrynic-acid [cytoplasm] + prostaglandin D3 [extracellular space] <-> hydrogencarbonate [extracellular space] + S-glutathionyl-ethacrynic-acid [extracellular space] + prostaglandin D3 [cytoplasm]
   Genes: SLCO1B1 [HGNC:10959]
   Evidence: PMID 11076396, 14579113

108. Resistance-Nodulation-Cell Division (RND) TCDB:2.A.60.1.5
   hydrogencarbonate [cytoplasm] + prostaglandin E1(1-) [extracellular space] + S-glutathionyl-ethacrynic-acid [cytoplasm] <-> hydrogencarbonate [extracellular space] + prostaglandin E1(1-) [cytoplasm] + S-glutathionyl-ethacrynic-acid [extracellular space]
   Genes: SLCO1B1 [HGNC:10959]
   Evidence: PMID 11076396, 14579113

109. Resistance-Nodulation-Cell Division (RND) TCDB:2.A.60.1.5
   hydrogencarbonate [cytoplasm] + S-glutathionyl-ethacrynic-acid [cytoplasm] + prostaglandin E3 [extracellular space] <-> hydrogencarbonate [extracellular space] + S-glutathionyl-ethacrynic-acid [extracellular space] + prostaglandin E3 [cytoplasm]
   Genes: SLCO1B1 [HGNC:10959]
   Evidence: PMID 11076396, 14579113

110. Resistance-Nodulation-Cell Division (RND) TCDB:2.A.60.1.5
   hydrogencarbonate [cytoplasm] + S-glutathionyl-ethacrynic-acid [cytoplasm] + prostaglandin F1alpha [extracellular space] <-> hydrogencarbonate [extracellular space] + S-glutathionyl-ethacrynic-acid [extracellular space] + prostaglandin F1alpha [cytoplasm]
   Genes: SLCO1B1 [HGNC:10959]
   Evidence: PMID 11076396, 14579113

111. Resistance-Nodulation-Cell Division (RND) TCDB:2.A.60.1.5
   hydrogencarbonate [cytoplasm] + prostaglandin F2alpha(1-) [extracellular space] + S-glutathionyl-ethacrynic-acid [cytoplasm] <-> hydrogencarbonate [extracellular space] + prostaglandin F2alpha(1-) [cytoplasm] + S-glutathionyl-ethacrynic-acid [extracellular space]
   Genes: SLCO1B1 [HGNC:10959]
   Evidence: PMID 11076396, 14579113

112. Resistance-Nodulation-Cell Division (RND) TCDB:2.A.60.1.5
   hydrogencarbonate [cytoplasm] + S-glutathionyl-ethacrynic-acid [cytoplasm] + prostaglandin F2beta [extracellular space] <-> hydrogencarbonate [extracellular space] + S-glutathionyl-ethacrynic-acid [extracellular space] + prostaglandin F2beta [cytoplasm]
   Genes: SLCO1B1 [HGNC:10959]
   Evidence: PMID 11076396, 14579113

113. Resistance-Nodulation-Cell Division (RND) TCDB:2.A.60.1.5
   hydrogencarbonate [cytoplasm] + S-glutathionyl-ethacrynic-acid [cytoplasm] + prostaglandin G2 [extracellular space] <-> hydrogencarbonate [extracellular space] + S-glutathionyl-ethacrynic-acid [extracellular space] + prostaglandin G2 [cytoplasm]
   Genes: SLCO1B1 [HGNC:10959]
   Evidence: PMID 11076396, 14579113

114. Resistance-Nodulation-Cell Division (RND) TCDB:2.A.60.1.5
   hydrogencarbonate [cytoplasm] + prostaglandin H2(1-) [extracellular space] + S-glutathionyl-ethacrynic-acid [cytoplasm] <-> hydrogencarbonate [extracellular space] + prostaglandin H2(1-) [cytoplasm] + S-glutathionyl-ethacrynic-acid [extracellular space]
   Genes: SLCO1B1 [HGNC:10959]
   Evidence: PMID 11076396, 14579113

115. Resistance-Nodulation-Cell Division (RND) TCDB:2.A.60.1.5
   hydrogencarbonate [cytoplasm] + prostaglandin I2(1-) [extracellular space] + S-glutathionyl-ethacrynic-acid [cytoplasm] <-> hydrogencarbonate [extracellular space] + prostaglandin I2(1-) [cytoplasm] + S-glutathionyl-ethacrynic-acid [extracellular space]
   Genes: SLCO1B1 [HGNC:10959]
   Evidence: PMID 11076396, 14579113

116. Resistance-Nodulation-Cell Division (RND) TCDB:2.A.60.1.14
   hydrogencarbonate [extracellular space] + histaminium [cytoplasm] + S-glutathionyl-ethacrynic-acid [extracellular space] <-> hydrogencarbonate [cytoplasm] + histaminium [extracellular space] + S-glutathionyl-ethacrynic-acid [cytoplasm]
   Genes: SLCO1A2 [HGNC:10956]
   Evidence: PMID 14579113

117. ATP-binding Cassette (ABC) TCDB:3.A.1.208.15
   H2O [cytoplasm] + ATP(4-) [cytoplasm] + S-glutathionyl-ethacrynic-acid [cytoplasm] -> ADP(3-) [cytoplasm] + H+ [cytoplasm] + phosphate [cytoplasm] + S-glutathionyl-ethacrynic-acid [extracellular space]
   Genes: ABCC5 [HGNC:56]
   Evidence: PMID 16858612

118. Resistance-Nodulation-Cell Division (RND) TCDB:2.A.60.1.14
   hydrogencarbonate [extracellular space] + noradrenaline [cytoplasm] + S-glutathionyl-ethacrynic-acid [extracellular space] <-> hydrogencarbonate [cytoplasm] + noradrenaline [extracellular space] + S-glutathionyl-ethacrynic-acid [cytoplasm]
   Genes: SLCO1A2 [HGNC:10956]
   Evidence: PMID 14579113

119. Resistance-Nodulation-Cell Division (RND) TCDB:2.A.60.1.14
   hydrogencarbonate [extracellular space] + serotonin(1+) [cytoplasm] + S-glutathionyl-ethacrynic-acid [extracellular space] <-> hydrogencarbonate [cytoplasm] + serotonin(1+) [extracellular space] + S-glutathionyl-ethacrynic-acid [cytoplasm]
   Genes: SLCO1A2 [HGNC:10956]
   Evidence: PMID 14579113

120. Resistance-Nodulation-Cell Division (RND) TCDB:2.A.60.1.14
   hydrogencarbonate [extracellular space] + acetylcholine [cytoplasm] + S-glutathionyl-ethacrynic-acid [extracellular space] <-> hydrogencarbonate [cytoplasm] + acetylcholine [extracellular space] + S-glutathionyl-ethacrynic-acid [cytoplasm]
   Genes: SLCO1A2 [HGNC:10956]
   Evidence: PMID 14579113

121. Resistance-Nodulation-Cell Division (RND) TCDB:2.A.60.1.14
   hydrogencarbonate [extracellular space] + dopaminium(1+) [cytoplasm] + S-glutathionyl-ethacrynic-acid [extracellular space] <-> hydrogencarbonate [cytoplasm] + dopaminium(1+) [extracellular space] + S-glutathionyl-ethacrynic-acid [cytoplasm]
   Genes: SLCO1A2 [HGNC:10956]
   Evidence: PMID 14579113

122. Dopamine reversible transport in via sodium symport (1:2)
   2 sodium(1+) [extracellular space] + dopaminium(1+) [extracellular space] <-> 2 sodium(1+) [cytoplasm] + dopaminium(1+) [cytoplasm]
   Genes: SLC6A2 [HGNC:11048] or SLC6A3 [HGNC:11049]
   Evidence: PMID 12719981

123. Dopamine uniport
   dopaminium(1+) [extracellular space] <-> dopaminium(1+) [cytoplasm]
   Genes: SLC22A2 [HGNC:10966] or SLC22A3 [HGNC:10967] or SLC22A5 [HGNC:10969]
   Evidence: PMID 12883891
   Note: SAB electrogenic, Na indepdendent & rev NJ

124. Dopamine secretion via secretory vesicle (ATP driven)
   H2O [cytoplasm] + ATP(4-) [cytoplasm] + dopaminium(1+) [cytoplasm] -> ADP(3-) [cytoplasm] + H+ [cytoplasm] + phosphate [cytoplasm] + dopaminium(1+) [extracellular space]
   Genes: SLC18A1 [HGNC:10934] or SLC18A2 [HGNC:10935]
   Evidence: PMID 12827358, 15383652
   Note: SAB This reaction represents the ATP driven secretion of dopa from the cell. It leaves out the vesicle because that is not a compartment. ATP:H ratio is assumed as 1:3 for vacuolar ATPase and substrate:h ratio is 1:2. This gives a 3:2 ratio for substrate:ATP

125. Resistance-Nodulation-Cell Division (RND) TCDB:2.A.60.1.14
   hydrogencarbonate [cytoplasm] + glutathionate(1-) [cytoplasm] + dopaminium(1+) [extracellular space] <-> hydrogencarbonate [extracellular space] + dopaminium(1+) [cytoplasm] + glutathionate(1-) [extracellular space]
   Genes: SLCO1A2 [HGNC:10956]
   Evidence: PMID 14579113

126. Resistance-Nodulation-Cell Division (RND) TCDB:2.A.60.1.14
   hydrogencarbonate [extracellular space] + dopaminium(1+) [cytoplasm] + glutathionyl-leuc4 [extracellular space] <-> hydrogencarbonate [cytoplasm] + dopaminium(1+) [extracellular space] + glutathionyl-leuc4 [cytoplasm]
   Genes: SLCO1A2 [HGNC:10956]
   Evidence: PMID 14579113

127. ATP-binding Cassette (ABC) TCDB:3.A.1.208.15
   H2O [cytoplasm] + ATP(4-) [cytoplasm] + glutathionyl-leuc4 [cytoplasm] -> ADP(3-) [cytoplasm] + H+ [cytoplasm] + phosphate [cytoplasm] + glutathionyl-leuc4 [extracellular space]
   Genes: ABCC5 [HGNC:56]
   Evidence: PMID 16858612

128. Resistance-Nodulation-Cell Division (RND) TCDB:2.A.60.1.14
   hydrogencarbonate [cytoplasm] + taurocholate [extracellular space] + glutathionyl-leuc4 [cytoplasm] <-> hydrogencarbonate [extracellular space] + taurocholate [cytoplasm] + glutathionyl-leuc4 [extracellular space]
   Genes: SLCO1A2 [HGNC:10956]
   Evidence: PMID 11076394, 11076396, 14579113

129. Resistance-Nodulation-Cell Division (RND) TCDB:2.A.60.1.14
   hydrogencarbonate [cytoplasm] + taurochenodeoxycholate [extracellular space] + glutathionyl-leuc4 [cytoplasm] <-> hydrogencarbonate [extracellular space] + taurochenodeoxycholate [cytoplasm] + glutathionyl-leuc4 [extracellular space]
   Genes: SLCO1A2 [HGNC:10956]
   Evidence: PMID 11076394, 11076396, 14579113

130. Resistance-Nodulation-Cell Division (RND) TCDB:2.A.60.1.14
   hydrogencarbonate [cytoplasm] + sulfochenodeoxycholate [extracellular space] + glutathionyl-leuc4 [cytoplasm] <-> hydrogencarbonate [extracellular space] + sulfochenodeoxycholate [cytoplasm] + glutathionyl-leuc4 [extracellular space]
   Genes: SLCO1A2 [HGNC:10956]
   Evidence: PMID 11076394, 11076396, 14579113

131. Resistance-Nodulation-Cell Division (RND) TCDB:2.A.60.1.14
   hydrogencarbonate [cytoplasm] + bilirubin(2-) [extracellular space] + glutathionyl-leuc4 [cytoplasm] <-> hydrogencarbonate [extracellular space] + bilirubin(2-) [cytoplasm] + glutathionyl-leuc4 [extracellular space]
   Genes: SLCO1A2 [HGNC:10956]
   Evidence: PMID 11076396, 14579113

132. Resistance-Nodulation-Cell Division (RND) TCDB:2.A.60.1.14
   hydrogencarbonate [cytoplasm] + L-thyroxine [extracellular space] + glutathionyl-leuc4 [cytoplasm] <-> hydrogencarbonate [extracellular space] + L-thyroxine [cytoplasm] + glutathionyl-leuc4 [extracellular space]
   Genes: SLCO1A2 [HGNC:10956]
   Evidence: PMID 11076396, 14579113

133. Resistance-Nodulation-Cell Division (RND) TCDB:2.A.60.1.14
   hydrogencarbonate [cytoplasm] + 3,3',5-triiodo-L-thyronine [extracellular space] + glutathionyl-leuc4 [cytoplasm] <-> hydrogencarbonate [extracellular space] + 3,3',5-triiodo-L-thyronine [cytoplasm] + glutathionyl-leuc4 [extracellular space]
   Genes: SLCO1A2 [HGNC:10956]
   Evidence: PMID 11076396, 14579113

134. Resistance-Nodulation-Cell Division (RND) TCDB:2.A.60.1.14
   hydrogencarbonate [cytoplasm] + prostaglandin E2(1-) [extracellular space] + glutathionyl-leuc4 [cytoplasm] <-> hydrogencarbonate [extracellular space] + prostaglandin E2(1-) [cytoplasm] + glutathionyl-leuc4 [extracellular space]
   Genes: SLCO1A2 [HGNC:10956]
   Evidence: PMID 11076396, 14579113

135. Resistance-Nodulation-Cell Division (RND) TCDB:2.A.60.1.5
   hydrogencarbonate [cytoplasm] + arachidonate [extracellular space] + glutathionyl-leuc4 [cytoplasm] <-> hydrogencarbonate [extracellular space] + arachidonate [cytoplasm] + glutathionyl-leuc4 [extracellular space]
   Genes: SLCO1B1 [HGNC:10959]
   Evidence: PMID 11076396, 14579113

136. Resistance-Nodulation-Cell Division (RND) TCDB:2.A.60.1.5
   hydrogencarbonate [cytoplasm] + leukotriene C4(2-) [extracellular space] + glutathionyl-leuc4 [cytoplasm] <-> hydrogencarbonate [extracellular space] + leukotriene C4(2-) [cytoplasm] + glutathionyl-leuc4 [extracellular space]
   Genes: SLCO1B1 [HGNC:10959]
   Evidence: PMID 11076396, 14579113

137. Resistance-Nodulation-Cell Division (RND) TCDB:2.A.60.1.5
   hydrogencarbonate [cytoplasm] + estrone 3-sulfate(1-) [extracellular space] + glutathionyl-leuc4 [cytoplasm] <-> hydrogencarbonate [extracellular space] + estrone 3-sulfate(1-) [cytoplasm] + glutathionyl-leuc4 [extracellular space]
   Genes: SLCO1B1 [HGNC:10959]
   Evidence: PMID 11076396, 14579113

138. Resistance-Nodulation-Cell Division (RND) TCDB:2.A.60.1.5
   hydrogencarbonate [cytoplasm] + dehydroepiandrosterone sulfate(1-) [extracellular space] + glutathionyl-leuc4 [cytoplasm] <-> hydrogencarbonate [extracellular space] + dehydroepiandrosterone sulfate(1-) [cytoplasm] + glutathionyl-leuc4 [extracellular space]
   Genes: SLCO1B1 [HGNC:10959]
   Evidence: PMID 11076396, 14579113

139. Resistance-Nodulation-Cell Division (RND) TCDB:2.A.60.1.5
   hydrogencarbonate [cytoplasm] + leukotriene D4 [extracellular space] + glutathionyl-leuc4 [cytoplasm] <-> hydrogencarbonate [extracellular space] + leukotriene D4 [cytoplasm] + glutathionyl-leuc4 [extracellular space]
   Genes: SLCO1B1 [HGNC:10959]
   Evidence: PMID 11076396, 14579113

140. Resistance-Nodulation-Cell Division (RND) TCDB:2.A.60.1.5
   hydrogencarbonate [cytoplasm] + glutathionyl-leuc4 [cytoplasm] + 20-HETE(1-) [extracellular space] <-> hydrogencarbonate [extracellular space] + glutathionyl-leuc4 [extracellular space] + 20-HETE(1-) [cytoplasm]
   Genes: SLCO1B1 [HGNC:10959]
   Evidence: PMID 11076396, 14579113

141. Resistance-Nodulation-Cell Division (RND) TCDB:2.A.60.1.5
   hydrogencarbonate [cytoplasm] + leukotriene A4(1-) [extracellular space] + glutathionyl-leuc4 [cytoplasm] <-> hydrogencarbonate [extracellular space] + leukotriene A4(1-) [cytoplasm] + glutathionyl-leuc4 [extracellular space]
   Genes: SLCO1B1 [HGNC:10959]
   Evidence: PMID 11076396, 14579113

142. Resistance-Nodulation-Cell Division (RND) TCDB:2.A.60.1.5
   hydrogencarbonate [cytoplasm] + leukotriene B4(1-) [extracellular space] + glutathionyl-leuc4 [cytoplasm] <-> hydrogencarbonate [extracellular space] + leukotriene B4(1-) [cytoplasm] + glutathionyl-leuc4 [extracellular space]
   Genes: SLCO1B1 [HGNC:10959]
   Evidence: PMID 11076396, 14579113

143. Resistance-Nodulation-Cell Division (RND) TCDB:2.A.60.1.5
   hydrogencarbonate [cytoplasm] + leukotriene E4(1-) [extracellular space] + glutathionyl-leuc4 [cytoplasm] <-> hydrogencarbonate [extracellular space] + leukotriene E4(1-) [cytoplasm] + glutathionyl-leuc4 [extracellular space]
   Genes: SLCO1B1 [HGNC:10959]
   Evidence: PMID 11076396, 14579113

144. Resistance-Nodulation-Cell Division (RND) TCDB:2.A.60.1.5
   hydrogencarbonate [cytoplasm] + leukotriene F4 [extracellular space] + glutathionyl-leuc4 [cytoplasm] <-> hydrogencarbonate [extracellular space] + leukotriene F4 [cytoplasm] + glutathionyl-leuc4 [extracellular space]
   Genes: SLCO1B1 [HGNC:10959]
   Evidence: PMID 11076396, 14579113

145. Resistance-Nodulation-Cell Division (RND) TCDB:2.A.60.1.5
   hydrogencarbonate [cytoplasm] + mono(glucosyluronic acid)bilirubin(2-) [extracellular space] + glutathionyl-leuc4 [cytoplasm] <-> hydrogencarbonate [extracellular space] + mono(glucosyluronic acid)bilirubin(2-) [cytoplasm] + glutathionyl-leuc4 [extracellular space]
   Genes: SLCO1B1 [HGNC:10959]
   Evidence: PMID 11076396, 14579113

146. Resistance-Nodulation-Cell Division (RND) TCDB:2.A.60.1.5
   hydrogencarbonate [cytoplasm] + glutathionyl-leuc4 [cytoplasm] + prostaglandin A1(1-) [extracellular space] <-> hydrogencarbonate [extracellular space] + glutathionyl-leuc4 [extracellular space] + prostaglandin A1(1-) [cytoplasm]
   Genes: SLCO1B1 [HGNC:10959]
   Evidence: PMID 11076396, 14579113

147. Resistance-Nodulation-Cell Division (RND) TCDB:2.A.60.1.5
   hydrogencarbonate [cytoplasm] + glutathionyl-leuc4 [cytoplasm] + prostaglandin A2 [extracellular space] <-> hydrogencarbonate [extracellular space] + glutathionyl-leuc4 [extracellular space] + prostaglandin A2 [cytoplasm]
   Genes: SLCO1B1 [HGNC:10959]
   Evidence: PMID 11076396, 14579113

148. Resistance-Nodulation-Cell Division (RND) TCDB:2.A.60.1.5
   hydrogencarbonate [cytoplasm] + glutathionyl-leuc4 [cytoplasm] + prostaglandin B1 [extracellular space] <-> hydrogencarbonate [extracellular space] + glutathionyl-leuc4 [extracellular space] + prostaglandin B1 [cytoplasm]
   Genes: SLCO1B1 [HGNC:10959]
   Evidence: PMID 11076396, 14579113

149. Resistance-Nodulation-Cell Division (RND) TCDB:2.A.60.1.5
   hydrogencarbonate [cytoplasm] + glutathionyl-leuc4 [cytoplasm] + prostaglandin B2 [extracellular space] <-> hydrogencarbonate [extracellular space] + glutathionyl-leuc4 [extracellular space] + prostaglandin B2 [cytoplasm]
   Genes: SLCO1B1 [HGNC:10959]
   Evidence: PMID 11076396, 14579113

150. Resistance-Nodulation-Cell Division (RND) TCDB:2.A.60.1.5
   hydrogencarbonate [cytoplasm] + glutathionyl-leuc4 [cytoplasm] + prostaglandin C1(1-) [extracellular space] <-> hydrogencarbonate [extracellular space] + glutathionyl-leuc4 [extracellular space] + prostaglandin C1(1-) [cytoplasm]
   Genes: SLCO1B1 [HGNC:10959]
   Evidence: PMID 11076396, 14579113

151. Resistance-Nodulation-Cell Division (RND) TCDB:2.A.60.1.5
   hydrogencarbonate [cytoplasm] + glutathionyl-leuc4 [cytoplasm] + prostaglandin C2 [extracellular space] <-> hydrogencarbonate [extracellular space] + glutathionyl-leuc4 [extracellular space] + prostaglandin C2 [cytoplasm]
   Genes: SLCO1B1 [HGNC:10959]
   Evidence: PMID 11076396, 14579113

152. Resistance-Nodulation-Cell Division (RND) TCDB:2.A.60.1.5
   hydrogencarbonate [cytoplasm] + glutathionyl-leuc4 [cytoplasm] + prostaglandin D1 [extracellular space] <-> hydrogencarbonate [extracellular space] + glutathionyl-leuc4 [extracellular space] + prostaglandin D1 [cytoplasm]
   Genes: SLCO1B1 [HGNC:10959]
   Evidence: PMID 11076396, 14579113

153. Resistance-Nodulation-Cell Division (RND) TCDB:2.A.60.1.5
   hydrogencarbonate [cytoplasm] + prostaglandin D2(1-) [extracellular space] + glutathionyl-leuc4 [cytoplasm] <-> hydrogencarbonate [extracellular space] + prostaglandin D2(1-) [cytoplasm] + glutathionyl-leuc4 [extracellular space]
   Genes: SLCO1B1 [HGNC:10959]
   Evidence: PMID 11076396, 14579113

154. Resistance-Nodulation-Cell Division (RND) TCDB:2.A.60.1.5
   hydrogencarbonate [cytoplasm] + glutathionyl-leuc4 [cytoplasm] + prostaglandin D3 [extracellular space] <-> hydrogencarbonate [extracellular space] + glutathionyl-leuc4 [extracellular space] + prostaglandin D3 [cytoplasm]
   Genes: SLCO1B1 [HGNC:10959]
   Evidence: PMID 11076396, 14579113

155. Resistance-Nodulation-Cell Division (RND) TCDB:2.A.60.1.5
   hydrogencarbonate [cytoplasm] + prostaglandin E1(1-) [extracellular space] + glutathionyl-leuc4 [cytoplasm] <-> hydrogencarbonate [extracellular space] + prostaglandin E1(1-) [cytoplasm] + glutathionyl-leuc4 [extracellular space]
   Genes: SLCO1B1 [HGNC:10959]
   Evidence: PMID 11076396, 14579113

156. Resistance-Nodulation-Cell Division (RND) TCDB:2.A.60.1.5
   hydrogencarbonate [cytoplasm] + glutathionyl-leuc4 [cytoplasm] + prostaglandin E3 [extracellular space] <-> hydrogencarbonate [extracellular space] + glutathionyl-leuc4 [extracellular space] + prostaglandin E3 [cytoplasm]
   Genes: SLCO1B1 [HGNC:10959]
   Evidence: PMID 11076396, 14579113

157. Resistance-Nodulation-Cell Division (RND) TCDB:2.A.60.1.5
   hydrogencarbonate [cytoplasm] + glutathionyl-leuc4 [cytoplasm] + prostaglandin F1alpha [extracellular space] <-> hydrogencarbonate [extracellular space] + glutathionyl-leuc4 [extracellular space] + prostaglandin F1alpha [cytoplasm]
   Genes: SLCO1B1 [HGNC:10959]
   Evidence: PMID 11076396, 14579113

158. Resistance-Nodulation-Cell Division (RND) TCDB:2.A.60.1.5
   hydrogencarbonate [cytoplasm] + prostaglandin F2alpha(1-) [extracellular space] + glutathionyl-leuc4 [cytoplasm] <-> hydrogencarbonate [extracellular space] + prostaglandin F2alpha(1-) [cytoplasm] + glutathionyl-leuc4 [extracellular space]
   Genes: SLCO1B1 [HGNC:10959]
   Evidence: PMID 11076396, 14579113

159. Resistance-Nodulation-Cell Division (RND) TCDB:2.A.60.1.5
   hydrogencarbonate [cytoplasm] + glutathionyl-leuc4 [cytoplasm] + prostaglandin F2beta [extracellular space] <-> hydrogencarbonate [extracellular space] + glutathionyl-leuc4 [extracellular space] + prostaglandin F2beta [cytoplasm]
   Genes: SLCO1B1 [HGNC:10959]
   Evidence: PMID 11076396, 14579113

160. Resistance-Nodulation-Cell Division (RND) TCDB:2.A.60.1.5
   hydrogencarbonate [cytoplasm] + glutathionyl-leuc4 [cytoplasm] + prostaglandin G2 [extracellular space] <-> hydrogencarbonate [extracellular space] + glutathionyl-leuc4 [extracellular space] + prostaglandin G2 [cytoplasm]
   Genes: SLCO1B1 [HGNC:10959]
   Evidence: PMID 11076396, 14579113

161. Resistance-Nodulation-Cell Division (RND) TCDB:2.A.60.1.5
   hydrogencarbonate [cytoplasm] + prostaglandin H2(1-) [extracellular space] + glutathionyl-leuc4 [cytoplasm] <-> hydrogencarbonate [extracellular space] + prostaglandin H2(1-) [cytoplasm] + glutathionyl-leuc4 [extracellular space]
   Genes: SLCO1B1 [HGNC:10959]
   Evidence: PMID 11076396, 14579113